Organism: Homo sapiens

Complexes listed under this subunit:
[this subunit] x2 [PDB; PDB:1hf0]
OCT1-SOX2 DNA-protein complex: [this subunit], SOX2 [CORUM, Compleat, PDB; PMID 12923055; PDB:1o4x]
OCT1-OBF1-DNA complex: [this subunit] x2, POU2AF1 x2 [CORUM, Compleat, PDB; PMID 16103132, 12727885; PDB:1cqt]

Subunit: POU2F1